Selenocysteinyl-tRNA(Sec) biosynthesis in Shewanella halifaxensis (strain HAW-EB4)

Class: Aminoacyl-tRNA biosynthesis

Sub-pathway: L-seryl-tRNA(Sec) from L-serine and tRNA(Sec)
Step 1 of 1: Serine--tRNA ligase, gene serS (Shal_2213), UniProt B0TUP4, EC 6.1.1.11
  tRNA(Ser) + L-serine + ATP = L-seryl-tRNA(Ser) + AMP + diphosphate + H(+) [RHEA:12292]
  tRNA(Sec) + L-serine + ATP = L-seryl-tRNA(Sec) + AMP + diphosphate + H(+) [RHEA:42580]
  Location: Cytoplasm
  Function: Catalyzes the attachment of serine to tRNA(Ser). Is also able to aminoacylate tRNA(Sec) with serine, to form the misacylated tRNA L-seryl-tRNA(Sec), which will be further converted into selenocysteinyl-tRNA(Sec).
  Evidence for the pathway: by sequence model
